MNXR133430: xylan 1,4-beta-xylosidase

Reaction: 3,4-Dinitrophenyl-beta-D-xylopyranoside + H2O = 3,4-dinitrophenol + aldehydo-D-xylose
Not balanced or not checked.
Compounds:
- 3,4-Dinitrophenyl-beta-D-xylopyranoside (MNXM164197; sabiorkM:21028)
- H2O (WATER; mnx:WATER), H2O, charge 0, SMILES [H]O[H]
- 3,4-dinitrophenol (MNXM36070; chebi:39358), C6H4N2O5, charge 0, SMILES O=[N+]([O-])C1=CC=C(O)C=C1[N+](=O)[O-]
- aldehydo-D-xylose (MNXM734573; chebi:15936), C5H10O5, charge 0, SMILES O=C[C@H](O)[C@@H](O)[C@H](O)CO
EC numbers: 3.2.1.37 (xylan 1,4-beta-xylosidase)

The same reaction in each source database:
- SABIO-RK 7718: H2O + 3,4-Dinitrophenyl-beta-D-xylopyranoside = D-Xylose + 3,4-Dinitrophenol
